Selenomethionine
Gallus gallus, Comparative Toxicogenomics Database, MeSH D012645

Interactions in context:
- Selenomethionine affects the reaction [[T-2 Toxin co-treated with HT-2 toxin] results in increased expression of CAT mRNA] (PMID 30261313)
- Selenomethionine promotes the reaction [[T-2 Toxin co-treated with HT-2 toxin] results in increased activity of CAT protein] (PMID 30261313)

Effects on cell and tissue processes:
- Selenomethionine affects the reaction [[T-2 Toxin co-treated with HT-2 toxin] affects cell growth], in Hepatocytes, Cells, Cultured (PMID 30261313)
- Selenomethionine inhibits the reaction [[T-2 Toxin co-treated with HT-2 toxin] results in decreased glutathione biosynthetic process], in Hepatocytes, Cells, Cultured (PMID 30261313)
- Selenomethionine promotes the reaction [[T-2 Toxin co-treated with HT-2 toxin] results in increased glutathione peroxidase activity], in Hepatocytes, Cells, Cultured (PMID 30261313)
- Selenomethionine inhibits the reaction [[T-2 Toxin co-treated with HT-2 toxin] results in increased lipid catabolic process], in Hepatocytes, Cells, Cultured (PMID 30261313)
- Selenomethionine inhibits the reaction [[T-2 Toxin co-treated with HT-2 toxin] results in decreased plasma membrane organization], in Hepatocytes, Cells, Cultured (PMID 30261313)
- Selenomethionine inhibits the reaction [[T-2 Toxin co-treated with HT-2 toxin] results in increased reactive oxygen species biosynthetic process], in Hepatocytes, Cells, Cultured (PMID 30261313)
- Selenomethionine promotes the reaction [[T-2 Toxin co-treated with HT-2 toxin] results in increased superoxide dismutase activity], in Hepatocytes, Cells, Cultured (PMID 30261313)
